# Spro_3719 regulon

Organism: Serratia proteamaculans 568
Source: RegPrecise 3
Regulator type: Transcription factor
Size: 1 genes in 1 operons
Method: comparative genomics reconstruction; positions are relative to the first gene's start codon

Regulated operons:
Operon PF02627
  Site: TTATGGCCCGGT-(12)-TTATGGCCCTAT-(2)-TATAGTCCATAT at -100 (score 12.7)
  PF02627 (Spro_3720): Carboxymuconolactone decarboxylase

Regulator family: GntR/MocR
Regulator locus tag: Spro_3719
Regulog: Spro_3719 - Enterobacteriales
